Organism: Stenotrophomonas maltophilia (strain K279a)

Sub-pathway: 1-deoxy-D-xylulose 5-phosphate from D-glyceraldehyde 3-phosphate and pyruvate
Step 1 of 1: 1-deoxy-D-xylulose-5-phosphate synthase, gene dxs (Smlt3355), UniProt B2FN57, EC 2.2.1.7
  D-glyceraldehyde 3-phosphate + pyruvate + H(+) = 1-deoxy-D-xylulose 5-phosphate + CO2 [RHEA:12605]
  Cofactors: Mg(2+), thiamine diphosphate
  Function: Catalyzes the acyloin condensation reaction between C atoms 2 and 3 of pyruvate and glyceraldehyde 3-phosphate to yield 1-deoxy-D-xylulose-5-phosphate (DXP).
  Evidence for the pathway: by sequence model

Pathway: 1-deoxy-D-xylulose 5-phosphate biosynthesis (metabolic intermediate biosynthesis) in Stenotrophomonas maltophilia (strain K279a).
